APL4 (SGD:S000006233)
Organism: Saccharomyces cerevisiae S288C
Type: Gene Ontology causal activity model

Annotated activities:
- APL4 has clathrin binding [direct assay: PMID 11489214]
- APL4 acts in Golgi to vacuole transport [mutant phenotype: PMID 17003107]
Other statements:
- APL4 (part of AP-1 adaptor complex) [direct assay: PMID 10564262]